4-(2-(5,6,7,8-tetrahydro-5,5,8,8-tetramethyl-2-naphthalenyl)-1-propenyl)benzoic acid
Oryctolagus cuniculus, Comparative Toxicogenomics Database, MeSH C038864

4-(2-(5,6,7,8-tetrahydro-5,5,8,8-tetramethyl-2-naphthalenyl)-1-propenyl)benzoic acid results in decreased activity of protein:
- TGM1 (PMID 2884032)

Effects on cell and tissue processes:
- 4-(2-(5,6,7,8-tetrahydro-5,5,8,8-tetramethyl-2-naphthalenyl)-1-propenyl)benzoic acid affects cholesterol metabolic process, in Trachea, Epithelial Cells, Cells, Cultured (PMID 2884032)
- [4-(2-(5,6,7,8-tetrahydro-5,5,8,8-tetramethyl-2-naphthalenyl)-1-propenyl)benzoic acid affects cholesterol metabolic process] which results in decreased abundance of cholesteryl sulfate, in Trachea, Epithelial Cells, Cells, Cultured (PMID 2884032)
- 4-(2-(5,6,7,8-tetrahydro-5,5,8,8-tetramethyl-2-naphthalenyl)-1-propenyl)benzoic acid results in decreased positive regulation of epithelial cell differentiation, in Trachea, Epithelial Cells, Cells, Cultured (PMID 2884032)
